Organism: Homo sapiens
Category: Protein Pathway

## Description
Protein synthesis is an essential life process that builds the important large amino acid macromolecules that function as enzymes, antibodies, and cellular structural components. Although synthesis begins with the transcription of DNA into RNA, this pathway depicts the reactions that occur during translation. Transcribed messenger RNA (mRNA), which contains the genetic code to direct protein synthesis, is transported out of the nucleus and becomes bound to ribosomes in the cytoplasm or endoplasmic reticulum. The amino acids required to assemble polypeptide chains are delivered to the ribosomes using transfer RNA (tRNA). Each tRNA molecule has both a binding site for a specific amino acid and a three-nucleotide sequence called the anticodon that forms three complementary base pairs with an mRNA codon. Charging or loading the appropriate amino acid onto its tRNA is carried out by an aminoacyl-tRNA synthetase (aaRS or ARS), also called tRNA-ligase. This enzyme catalyzes the esterification of an amino acid to one of all its compatible tRNAs to form an aminoacyl-tRNA. Each of the twenty amino acids has a corresponding aa-tRNA made by a specific aminoacyl-tRNA synthetase. Ribosomes match the anticodons of the charged tRNA molecules with successive codons of the mRNA. After a match is found, the ribosome transfers the amino acid from the matching tRNA onto the growing peptide chain via a reaction termed peptide condensation, and the tRNAs, no longer carrying amino acids, are released.

## Reactions and transport
1. tRNA(Thr) + Adenosine triphosphate + L-Threonine => Adenosine monophosphate + L-Threonyl-tRNA(Thr) + Pyrophosphate; enzyme: Threonine--tRNA ligase, cytoplasmic (TARS1); EC 6.1.1.3; in Cytoplasm
2. Large 60S Ribosomal Subunit (Homo sapiens)_Small 40S Ribosomal Subunit (Homo sapiens)_mRNA (RPL28, RPL23, RPL37A, RPL10, RPLP2, RPL27, RPL30, RPL13, RPL36A, RPL17, RPLP0, RPL11, RPL29, RPL6, RPL23A, RPL12, RPL4, RPL41, RPL8, RPL19, RPL14, RPL35A, RPL10A, RPL13A, RPL38, RPL5, RPL7, RPL15, RPL3, RPLP1, RPL31, RPL34, RPL26, RPL18, RPL37, RPL9, RPL18A, RPL22, RPL36, RPL24, UBA52, RPL35, RPL32, RPL21, RPL7A, RPL27A, RPL39, RACK1, RPS6, RPS8, RPS20, RPS27, FAU, RPS11, RPS23, RPS29, RPS15A, RPS17, RPS26, RPS3, RPS14, RPS12, RPS19, RPSA, RPS24, RPS4X, RPS7, RPS16, RPS28, RPS15, RPS9, RPS10, RPS21, RPS13, RPS3A, RPS18, RPS5, RPS2, RPS25) + L-Threonyl-tRNA(Thr) => L-Threonyl-tRNA(Thr)_Large 60S Ribosomal Subunit (Homo sapiens)_Small 40S Ribosomal Subunit (Homo sapiens)_mRNA (RPL28, RPL23, RPL37A, RPL10, RPLP2, RPL27, RPL30, RPL13, RPL36A, RPL17, RPLP0, RPL11, RPL29, RPL6, RPL23A, RPL12, RPL4, RPL41, RPL8, RPL19, RPL14, RPL35A, RPL10A, RPL13A, RPL38, RPL5, RPL7, RPL15, RPL3, RPLP1, RPL31, RPL34, RPL26, RPL18, RPL37, RPL9, RPL18A, RPL22, RPL36, RPL24, UBA52, RPL35, RPL32, RPL21, RPL7A, RPL27A, RPL39, RACK1, RPS6, RPS8, RPS20, RPS27, FAU, RPS11, RPS23, RPS29, RPS15A, RPS17, RPS26, RPS3, RPS14, RPS12, RPS19, RPSA, RPS24, RPS4X, RPS7, RPS16, RPS28, RPS15, RPS9, RPS10, RPS21, RPS13, RPS3A, RPS18, RPS5, RPS2, RPS25); in Cytoplasm

## Linked pathways
Threonine Biosynthesis via L-Threonine

## Proteins
60S ribosomal protein L10 (RPL10, P27635); 60S ribosomal protein L10a (RPL10A, P62906); 60S ribosomal protein L11 (RPL11, P62913); 60S ribosomal protein L12 (RPL12, P30050); 60S ribosomal protein L13 (RPL13, P26373); 60S ribosomal protein L13a (RPL13A, P40429); 60S ribosomal protein L14 (RPL14, P50914); 60S ribosomal protein L15 (RPL15, P61313); 60S ribosomal protein L17 (RPL17, P18621); 60S ribosomal protein L18 (RPL18, Q07020); 60S ribosomal protein L18a (RPL18A, Q02543); 60S ribosomal protein L19 (RPL19, P84098); 60S ribosomal protein L21 (RPL21, P46778); 60S ribosomal protein L23 (RPL23, P62829); 60S ribosomal protein L23a (RPL23A, P62750); 60S ribosomal protein L24 (RPL24, P83731); 60S ribosomal protein L26 (RPL26, P61254); 60S ribosomal protein L27 (RPL27, P61353); 60S ribosomal protein L27a (RPL27A, P46776); 60S ribosomal protein L28 (RPL28, P46779); 60S ribosomal protein L3 (RPL3, P39023); 60S ribosomal protein L30 (RPL30, P62888); 60S ribosomal protein L31 (RPL31, P62899); 60S ribosomal protein L32 (RPL32, P62910); 60S ribosomal protein L34 (RPL34, P49207); 60S ribosomal protein L35 (RPL35, P42766); 60S ribosomal protein L41 (RPL41, P62945); 60S ribosomal protein L5 (RPL5, P46777); 60S ribosomal protein L6 (RPL6, Q02878); 60S ribosomal protein L35a (RPL35A, P18077); 60S ribosomal protein L36 (RPL36, Q9Y3U8); 60S ribosomal protein L36a (RPL36A, P83881); 60S ribosomal protein L37 (RPL37, P61927); 60S ribosomal protein L37a (RPL37A, P61513); 60S ribosomal protein L38 (RPL38, P63173); 60S ribosomal protein L39 (RPL39, P62891); 60S ribosomal protein L4 (RPL4, P36578); Ubiquitin-60S ribosomal protein L40 (UBA52, P62987); 60S ribosomal protein L7 (RPL7, P18124); 60S ribosomal protein L7a (RPL7A, P62424); 60S ribosomal protein L8 (RPL8, P62917); 60S ribosomal protein L9 (RPL9, P32969); 60S acidic ribosomal protein P0 (RPLP0, P05388); 60S acidic ribosomal protein P1 (RPLP1, P05386); Threonine--tRNA ligase, cytoplasmic (TARS1, P26639); 60S acidic ribosomal protein P2 (RPLP2, P05387); 40S ribosomal protein S13 (RPS13, P62277); 40S ribosomal protein S12 (RPS12, P25398); 40S ribosomal protein S11 (RPS11, P62280); 40S ribosomal protein S10 (RPS10, P46783); 40S ribosomal protein S30 (FAU, P62861); 40S ribosomal protein S16 (RPS16, P62249); 40S ribosomal protein S15a (RPS15A, P62244); 40S ribosomal protein S15 (RPS15, P62841); 40S ribosomal protein S14 (RPS14, P62263); 40S ribosomal protein S23 (RPS23, P62266); 40S ribosomal protein S27 (RPS27, P42677); 40S ribosomal protein S21 (RPS21, P63220); 40S ribosomal protein S20 (RPS20, P60866); 40S ribosomal protein S2 (RPS2, P15880); 40S ribosomal protein S19 (RPS19, P39019); 40S ribosomal protein S18 (RPS18, P62269); 40S ribosomal protein S17 (RPS17, P08708); 40S ribosomal protein S26 (RPS26, P62854); 40S ribosomal protein S25 (RPS25, P62851); 40S ribosomal protein S24 (RPS24, P62847); 40S ribosomal protein S6 (RPS6, P62753); 40S ribosomal protein S5 (RPS5, P46782); Receptor of activated protein C kinase 1 (RACK1, P63244); 40S ribosomal protein S4, X isoform (RPS4X, P62701); 40S ribosomal protein S3a (RPS3A, P61247); 40S ribosomal protein S3 (RPS3, P23396); 40S ribosomal protein S29 (RPS29, P62273); 40S ribosomal protein S28 (RPS28, P62857); 60S ribosomal protein L29 (RPL29, P47914); 60S ribosomal protein L22 (RPL22, P35268); 40S ribosomal protein S8 (RPS8, P62241); 40S ribosomal protein S7 (RPS7, P62081); 40S ribosomal protein SA (RPSA, P08865); 40S ribosomal protein S9 (RPS9, P46781)

## Metabolites
Adenosine monophosphate; Adenosine triphosphate; L-Threonine; Pyrophosphate

## References
PMID 12962325, PMID 8706699, PMID 2033077, PMID 14702039, PMID 15372022, PMID 15461802, PMID 10591208, PMID 8268230, PMID 11875025, PMID 7772601

Pathway: Protein Synthesis: Threonine (SMP0119302, PW120525)